EC 6.2.1.49: long-chain fatty acid adenylyltransferase FadD28

Class: Ligases (EC 6.-.-.-) > Forming carbon-sulfur bonds (EC 6.2.-.-) > Acid--thiol ligases (EC 6.2.1.-)
Reaction catalysed:
- holo-[mycocerosate synthase] + a long-chain fatty acid + ATP = a long-chain fatty acyl-[mycocerosate synthase] + AMP + diphosphate
Rhea reactions: holo-[mycocerosate synthase] + a long-chain fatty acid + ATP = a long-chain fatty acyl-[mycocerosate synthase] + AMP + diphosphate (RHEA:10696)
Comments:
- The enzyme, found in certain mycobacteria, activates long-chain fatty acids by adenylation and transfers them to EC 2.3.1.111.
- The enzyme participates in the biosynthesis of the virulent lipids dimycocerosates (DIM) and dimycocerosyl triglycosyl phenolphthiocerol (PGL).
- Formerly EC 2.7.7.95.
Pathways recorded on its proteins:
- Lipid metabolism; fatty acid biosynthesis (4)

Swiss-Prot proteins (4 in 4 organisms):
- Mycobacterium bovis (strain ATCC BAA-935 / AF2122/97): fadD28 (Q02278)
- Mycobacterium marinum (strain ATCC BAA-535 / M): fadD28 (B2HIM0)
- Mycobacterium tuberculosis (strain ATCC 25618 / H37Rv): fadD28 (P9WQ59)
- Mycobacterium tuberculosis (strain CDC 1551 / Oshkosh): fadD28 (P9WQ58)
